EXG1, Exg1p (Saccharomyces cerevisiae S288c)
============================================

Lipid-related gene in the LIPID MAPS Proteome Database (LMP007378). Gene ID 851007. UniProt P23776.

Synonyms: BGL1; SCW6
EC Number: 3.2.1.58
KEGG pathways: Starch and sucrose metabolism
GO function: glucan exo-1,3-beta-glucosidase activity (ISS)
GO process: cellular glucan metabolic process (IMP); fungal-type cell wall organization (ISS)
GO component: extracellular region (IDA); fungal-type cell wall (IDA)
Domains: Glyco_hydro_5; Glyco_hydro_5_CS; Glycoside hydrolase superfamily; Glycoside hydrolase, catalytic domain